Pathway figure: Signaling crosstalk regulating glial scar formation in the SCI microenvironment
Paper: Targeting glial scar formation for spinal cord injury: mechanisms, strategies, and research progress review. Chaochao Zhang, et al. Front Neurosci. 2026 Mar 30;20(NA). PMC13071056, F1

Caption: Signaling crosstalk regulating glial scar formation in the SCI microenvironment. In astrocytes, Rho/ROCK signaling regulates cytoskeletal remodeling, while YAP activation mediates mechanotransduction in response to ECM stiffness. Microglial NF-κB pathway drive inflammatory cytokine production. PI3K/AKT signaling exhibits phase-dependent effects, contributing to early neuroprotection but potentially promoting fibrosis during chronic stages. Crosstalk among inflammatory, mechanical, and proliferative pathways shapes scar architecture and regenerative potential
